Ortholog: 2-hydroxy-1,4-benzoquinone reductase
KEGG ortholog K23529
EC: 1.6.5.7

Reactions catalysed
  2-Hydroxy-1,4-benzoquinone + NADH + H+ <=> Benzene-1,2,4-triol + NAD+ (R05399)

Pathways
  Chlorocyclohexane and chlorobenzene degradation (map00361)
  Aminobenzoate degradation (map00627)
  Metabolic pathways (map01100)
  Microbial metabolism in diverse environments (map01120)

Functional classification
  Enzymes > 1. Oxidoreductases > 1.6  Acting on NADH or NADPH > 1.6.5  With a quinone or similar compound as acceptor > 1.6.5.7  2-hydroxy-1,4-benzoquinone reductase

Cross-references
  COG: COG0431
  GO: 0050625

References
  Takenaka S et al. Fe-superoxide dismutase and 2-hydroxy-1,4-benzoquinone reductase preclude the auto-oxidation step in 4-aminophenol metabolism by Burkholderia sp. strain AK-5. Biodegradation 22:1-11 (2011) doi:10.1007/s10532-010-9369-5
